# COPB1
Organism: Homo sapiens
Identifier: P53618
Protein name: Coatomer subunit beta

Regulation collected from pathway and interaction resources:
PDGFRB (Platelet-derived growth factor receptor beta) acts on COPB1 [HPRD, PhosphoPoint, SPIKE; PMID 9207175, 16713569]
PRKCE (Protein kinase C epsilon type) acts on COPB1 [HPRD, PhosphoPoint, SPIKE; PMID 11897493, 16713569]
BCR (Breakpoint cluster region protein) acts on COPB1 [PhosphoPoint, SPIKE; PMID 15494376]
FOXP3 (Forkhead box protein P3) regulates transcription of COPB1 [HTRIdb; PMID 20554955]
Binding partners, no direction known: ADAM19 [HPRD, SPIKE; PMID 12463424, 16713569]; ARCN1 [HINT, HPRD, HuRI, Lit-BM-17, SPIKE; PMID 10921873, 8858162, 9482852, 9751720, 8940050, 16713569]; ARF1 [BioGRID, HINT, HPRD, Lit-BM-17, SPIKE; PMID 10720466, 10318838, 10921873, 15202998, 16713569]; CFTR [HINT, SPIKE; PMID 17110338, 26618866, 17145710]; COPA [HINT, Lit-BM-17, SPIKE; PMID 10921873, 35271311, 9751720, 8940050, 16713569]; COPB2 [HINT, Lit-BM-17, SPIKE; PMID 10921873, 35271311, 9751720, 14729954, 8940050, 16713569]; COPE [HINT, HPRD; PMID 10921873, 33961781, 35271311, 9751720]; COPG1 [HINT, HPRD, SPIKE; PMID 11056392, 18356299, 33961781, 35271311, 9751720, 16713569]; COPG2 [HINT, HPRD, SPIKE; PMID 11409905, 35271311, 16713569]; HLA-G [HPRD, SPIKE; PMID 12582157, 16713569]; KCNK3 [HPRD, SPIKE; PMID 12437930, 16713569]; KDELR1 [HINT, HPRD, Lit-BM-17, SPIKE; PMID 11703931, 19109439, 16713569]; NUDCD1 [HINT, IntAct, Lit-BM-17; PMID 29021621, 25036637]; RGS2 [HPRD, SPIKE; PMID 10982407, 16713569]; RGS4 [HPRD, SPIKE; PMID 10982407, 16713569]; RHOQ [HPRD, SPIKE; PMID 12134073, 16713569]; TAPBP [HPRD, SPIKE; PMID 11884415, 16713569]; TRIM37 [HPRD, HuRI, IntAct, SPIKE; PMID 16189514, 32296183, 16713569]; UBQLN4 [HPRD, SPIKE; PMID 16713569]

Intercellular roles and location: intracellular, plasma membrane, transmembrane